A drug

Properties
- Source: Scilla scilloides

Efficacy
- Analgesic

This drug is Scilla scilloides bulb.
KEGG drug D09428

Classification
- Risk category of Japanese OTC drugs > Third-class OTC drugs > Crude drugs > Scilla scilloides
- Crude drugs > Monocot plants > Liliaceae (lily family)

Comment
- Liliaceae (lily family) Scilla scilloides bulb (dried)

Cross-references
- PubChem: 96026108
